Pathway figure: Targeting tumor microenvironment for cholangiocarcinoma: Opportunities for precision medicine
Paper: Targeting tumor microenvironment for cholangiocarcinoma: Opportunities for precision medicine. Riccardo Carloni, et al. Transl Oncol. 2022 Nov;25:101514. PMC9396390, F2
Candidate Homo sapiens genes, from OCR of the figure and alias matching: CD4, CCL2, CXCL9
Candidate Mus musculus genes, from OCR of the figure and alias matching: Cd4, Ccl2, Cxcl9

Caption: Tregs are induced by MDSCs, TAMs and TANs via the production of IL-10 and CCL2 They determine a polarization of DCs towards an immature immunosuppressive phenotype resulting in an impaired antigen presentation and determining an immune-tolerant microenvironment. In addition, IL-10 induces a polarization of CD4+ T cells towards Th2 response. TGF-β, which is produced by CCA cells and TAMs, play a central role in immunotolerance by enhancing activity of Tregs and via the inhibition of CD8+ T cells. TAMs-derived VEGF reduces CD8+ T cells activity by inducing their FasL-mediated killing. CCA cancer stem cells are able to induce TAMs polarization towards a tumor-promoting phenotype, on the other hand activated TAMs could stimulate CCA cells proliferation via the Wnt/β-catenin pathway. CCA-derived CXCL9 enhance NK cells recruitment, thus resulting in an improved immune response.
